Characterization of the flavoenzyme XiaK as an N-hydroxylase and implications in indolosesquiterpene diversification
Characterization of the flavoenzyme XiaK as an N-hydroxylase and implications in indolosesquiterpene diversification †Electronic supplementary information (ESI) available: The experimental procedures, materials, and characterization of compounds. See DOI: 10.1039/c7sc01182b Click here for additional data file.  . Qingbo Zhang, et al. Chem Sci. 2017 Jul 1;8(7):5067-5077. PMC5613243, F1

. The proposed biosynthetic pathway of XMA (1) and the XiaK-mediated formation of XMA analogues.
